MNXR160299: Phosphatidate phosphatase (18:0/22:6(4Z,7Z,10Z,13Z,16Z,19Z))

Reaction: 1,2-Diacyl-sn-glycerol(18:0/22:6(4Z,7Z,10Z,13Z,16Z,19Z)) (MNXM1091540) + phosphate (MNXM9) = 1-octadecanoyl-2-4,7,10,13,16,19-docosahexaenoyl-sn-glycerol-3-phosphate (MNXM1093552) + H2O (WATER)
Not balanced or not checked.

The same reaction in each source database:
- BiGG PAPA_STC_DHA_c (Phosphatidate phosphatase (18:0/22:6(4Z,7Z,10Z,13Z,16Z,19Z))): Phosphate + 1,2-Diacyl-sn-glycerol(18:0/22:6(4Z,7Z,10Z,13Z,16Z,19Z)) = H2O H2O + 1-octadecanoyl-2-4,7,10,13,16,19-docosahexaenoyl-sn-glycerol-3-phosphate
